Pimozide
Cavia porcellus, Comparative Toxicogenomics Database, MeSH D010868

Pimozide binds to protein:
- DRD2 (PMID 6147851)

Effects on cell and tissue processes:
- Pimozide results in increased negative regulation of voltage-gated potassium channel activity involved in ventricular cardiac muscle cell action potential repolarization, in Heart (PMID 25822712)
